Relations of Homo sapiens MOGAT3 in HumanCyc, through Pathway Commons
Pathway Commons derived these pairs by rule from the database's reactions. Any PMIDs belong to those reactions, and may not test the pair.

MOGAT3 catalyses a step that follows the step catalysed by CEL; DAGLA [PMID 14610053]; DAGLB [PMID 14610053]; LIPC; LIPE [PMID 8812477]; LIPF; LIPG; LPL; PLCB1; PLCB2 [PMID 1644792]; PLCB3; PLCB4; PLCD1 [PMID 9588182]; PLCD3; PLCD4; PLCE1 [PMID 11022047]; PLCG1; PLCG2 [PMID 12181444, 12359094]; PLCH1; PLCH2; PLCZ1; PNLIP [PMID 10769148]; PNLIPRP2; PNLIPRP3; PNPLA2.
MOGAT3 catalyses a step that follows the step catalysed by PNPLA3; PNPLA4; SAMD8; SGMS1 [PMID 17449912]; SGMS2.
MOGAT3 catalyses a step that precedes the step catalysed by AACS [PMID 7061490, 12618427, 12623130, 12824082, 14970677, 20102333 and 2 more]; ABHD14B [PMID 31478652]; ACAA1 [PMID 6766863, 11330072]; ACAA2 [PMID 18371312]; ACAT1 [PMID 5725512, 17371050]; ACAT2 [PMID 15733928]; ACLY [PMID 1371749, 12618427, 12824082, 14970677, 22102020, 22718913 and 6 more]; ACSBG1 [PMID 10954726, 12618427, 12824082, 12975357, 14970677, 16371355 and 1 more]; ACSBG2 [PMID 10954726, 12618427, 12824082, 12975357, 14970677, 16371355 and 1 more]; ACSF3 [PMID 21846720]; ACSL1 [PMID 10548543, 12618427, 12824082, 14970677, 17379924, 17681178 and 1 more]; ACSL3 [PMID 10548543, 11889465, 12525535, 12618427, 12824082, 14970677 and 5 more]; ACSL6 [PMID 10548543, 12618427, 12824082, 14970677, 15655248, 17379924 and 2 more]; ACSM1 [PMID 10434065, 11470804]; ACSM3; ACSM4; ACSM5; ACSM6; ACSS1; ACSS2 [PMID 10843999, 12618427, 12824082, 14970677, 25838202]; ACSS3; ALDH1B1; ALDH3A1; ALDH3B1; ALDH3B2.
MOGAT3 catalyses a step that precedes the step catalysed by ALDH6A1 [PMID 1527093, 10947204]; BCKDHA [PMID 2365818, 3718468, 9621512]; BCKDHB [PMID 2365818, 3718468, 9621512]; CEL; CPT1A [PMID 9691089]; CPT1B [PMID 9344464]; CPT1C; CPT2 [PMID 1528846]; DBT [PMID 2365818, 3718468, 9621512]; DHTKD1 [PMID 23141293]; DLD [PMID 2365818, 3718468, 9621512]; HADHB [PMID 7639525]; LIPC; LIPE [PMID 8812477]; LIPF; LIPG; LPL; PNLIP [PMID 10769148]; PNLIPRP2; PNLIPRP3; PNPLA2; PNPLA3; PNPLA4; SCP2 [PMID 10706581]; SLC27A2 [PMID 10198260, 10479480, 10749848, 11980911, 12618427, 12824082 and 4 more].
MOGAT3 catalyses a step that precedes the step catalysed by SLC27A4 [PMID 15653672]; SLC27A5 [PMID 10479480, 10749848, 11980911, 12618427, 12824082, 14970677 and 1 more].
MOGAT3 controls consumption of 2-monoglyceride [PMID 12618427, 12824082, 14970677, 25838202].
MOGAT3 controls production of 1,2-diglyceride.